AMP biosynthesis via salvage pathway in Paramagnetospirillum magneticum (strain ATCC 700264 / AMB-1) (Magnetospirillum magneticum)

Class: Purine metabolism

Sub-pathway: AMP from ADP
Step 1 of 1: Adenylate kinase, gene adk (amb3110), UniProt Q2W2L1, EC 2.7.4.3
  AMP + ATP = 2 ADP [RHEA:12973]
  Location: Cytoplasm
  Evidence for the pathway: by sequence model

Sub-pathway: AMP from adenine
Step 1 of 1: Adenine phosphoribosyltransferase, gene apt (amb2849), UniProt Q2W3C2, EC 2.4.2.7
  AMP + diphosphate = 5-phospho-alpha-D-ribose 1-diphosphate + adenine [RHEA:16609]
  Location: Cytoplasm
  Evidence for the pathway: by sequence model
